Pathway: tetrahydrofolate interconversion
Organism: Desulfitobacterium hafniense (strain Y51)

Class: One-carbon metabolism

Member: Formate--tetrahydrofolate ligase 1, gene fhs1 (DSY0205), UniProt Q251P8, EC 6.3.4.3
  (6S)-5,6,7,8-tetrahydrofolate + formate + ATP = (6R)-10-formyltetrahydrofolate + ADP + phosphate [RHEA:20221]
  Evidence for the pathway: by sequence model
Member: Formate--tetrahydrofolate ligase 2, gene fhs2 (DSY0605), UniProt Q24ZZ8, EC 6.3.4.3
  (6S)-5,6,7,8-tetrahydrofolate + formate + ATP = (6R)-10-formyltetrahydrofolate + ADP + phosphate [RHEA:20221]
  Evidence for the pathway: by sequence model
Member: Bifunctional protein FolD 1, gene folD1 (DSY0607), UniProt Q24ZZ6, EC 1.5.1.5, 3.5.4.9
  (6R)-5,10-methylene-5,6,7,8-tetrahydrofolate + NADP(+) = (6R)-5,10-methenyltetrahydrofolate + NADPH [RHEA:22812]
  (6R)-5,10-methenyltetrahydrofolate + H2O = (6R)-10-formyltetrahydrofolate + H(+) [RHEA:23700]
  Function: Catalyzes the oxidation of 5,10-methylenetetrahydrofolate to 5,10-methenyltetrahydrofolate and then the hydrolysis of 5,10-methenyltetrahydrofolate to 10-formyltetrahydrofolate.
  Evidence for the pathway: by sequence model
Member: Bifunctional protein FolD 2, gene folD2 (DSY2356), UniProt Q24UZ7, EC 1.5.1.5, 3.5.4.9
  (6R)-5,10-methylene-5,6,7,8-tetrahydrofolate + NADP(+) = (6R)-5,10-methenyltetrahydrofolate + NADPH [RHEA:22812]
  (6R)-5,10-methenyltetrahydrofolate + H2O = (6R)-10-formyltetrahydrofolate + H(+) [RHEA:23700]
  Evidence for the pathway: by sequence model
Member: Serine hydroxymethyltransferase, gene glyA (DSY4927), UniProt Q24MM6, EC 2.1.2.1
  (6R)-5,10-methylene-5,6,7,8-tetrahydrofolate + glycine + H2O = (6S)-5,6,7,8-tetrahydrofolate + L-serine [RHEA:15481]
  Cofactors: pyridoxal 5'-phosphate
  Location: Cytoplasm
  Evidence for the pathway: by sequence model
